Organism: Bos taurus
Type: enzyme
General function: Involved in sequence-specific DNA binding

## Associated metabolites
Zinc

Protein: ADNP2 protein (gene ADNP2, UniProt A6QLD7, BMDBP02528)